Pathway figure: Mechanisms for prolactin action in the mouse mammary gland
Paper: Nuclear Jak2 and Transcription Factor NF1-C2: a Novel Mechanism of Prolactin Signaling in Mammary Epithelial Cells. Jeanette Nilsson, et al. Mol Cell Biol. 2006 Aug;26(15):5663-5674. PMC1592781, FIG. 9
Possible Homo sapiens genes, matched automatically to the figure's text: STAT5B, JAK2, STAT5A, SOCS1

Caption: Mechanisms for prolactin action in the mouse mammary gland. The novel mechanism proposed by us is that prolactin/prolactin receptor (Prolactin-R) activates Jak2, which translocates to the nucleus by an as-yet-unknown mechanism. In the nucleus, Jak2 tyrosine phosphorylates (P) the transcription factor NF1-C2 and protects it from proteasomal degradation. The classical way by which prolactin transduces its signal in mammary gland is through the depicted Jak2-Stat5 pathway. When prolactin binds to its receptor, the receptor dimerizes and Jak2 is activated by transphosphorylation. Jak2 mediates phosphorylation of Stat5, which dimerizes and translocates to the nucleus, where it activates target genes.
